PathWhiz transport with no transporter recorded (Arabidopsis thaliana)

PE(20:1(13Z)/20:1(13Z)): Endoplasmic Reticulum => Cytosol
PE(20:1(13Z)/22:0): Endoplasmic Reticulum => Cytosol
PE(20:1(13Z)/22:1(13Z)): Endoplasmic Reticulum => Cytosol
PE(22:0/22:0): Endoplasmic Reticulum => Cytosol
PE(22:0/22:1(13Z)): Endoplasmic Reticulum => Cytosol
PE(22:1(13Z)/22:1(13Z)): Endoplasmic Reticulum => Cytosol
1,2-Diacyl-sn-glycerol 3-phosphate: Mitochondrial Outer Membrane => Mitochondrial Inner Membrane (Diffusion)
PA(16:0/16:0): Mitochondrial Outer Membrane => Mitochondrial Inner Membrane
PA(16:0/18:0): Mitochondrial Outer Membrane => Mitochondrial Inner Membrane
PA(16:0/18:1(9Z)): Mitochondrial Outer Membrane => Mitochondrial Inner Membrane
PA(16:0/18:1(11Z)): Mitochondrial Outer Membrane => Mitochondrial Inner Membrane
PA(16:0/18:2(9Z,12Z)): Mitochondrial Outer Membrane => Mitochondrial Inner Membrane
PA(16:0/18:3(6Z,9Z,12Z)): Mitochondrial Outer Membrane => Mitochondrial Inner Membrane
PA(16:0/18:3(9Z,12Z,15Z)): Mitochondrial Outer Membrane => Mitochondrial Inner Membrane
PA(16:0/20:0): Mitochondrial Outer Membrane => Mitochondrial Inner Membrane
PA(16:0/20:1(11Z)): Mitochondrial Outer Membrane => Mitochondrial Inner Membrane
PA(16:0/20:1(13Z)): Mitochondrial Outer Membrane => Mitochondrial Inner Membrane
PA(16:0/22:0): Mitochondrial Outer Membrane => Mitochondrial Inner Membrane
PA(16:0/22:1(13Z)): Mitochondrial Outer Membrane => Mitochondrial Inner Membrane
PA(18:0/18:0): Mitochondrial Outer Membrane => Mitochondrial Inner Membrane
PA(18:0/18:1(9Z)): Mitochondrial Outer Membrane => Mitochondrial Inner Membrane
PA(18:0/18:1(11Z)): Mitochondrial Outer Membrane => Mitochondrial Inner Membrane
PA(18:0/18:2(9Z,12Z)): Mitochondrial Outer Membrane => Mitochondrial Inner Membrane
PA(18:0/18:3(6Z,9Z,12Z)): Mitochondrial Outer Membrane => Mitochondrial Inner Membrane
PA(18:0/18:3(9Z,12Z,15Z)): Mitochondrial Outer Membrane => Mitochondrial Inner Membrane
PA(18:0/20:0): Mitochondrial Outer Membrane => Mitochondrial Inner Membrane
PA(18:0/20:1(11Z)): Mitochondrial Outer Membrane => Mitochondrial Inner Membrane
PA(18:0/20:1(13Z)): Mitochondrial Outer Membrane => Mitochondrial Inner Membrane
PA(18:0/22:0): Mitochondrial Outer Membrane => Mitochondrial Inner Membrane
PA(18:0/22:1(13Z)): Mitochondrial Outer Membrane => Mitochondrial Inner Membrane
PA(18:1(9Z)/18:1(9Z)): Mitochondrial Outer Membrane => Mitochondrial Inner Membrane
PA(18:1(9Z)/18:1(11Z)): Mitochondrial Outer Membrane => Mitochondrial Inner Membrane
PA(18:1(9Z)/18:2(9Z,12Z)): Mitochondrial Outer Membrane => Mitochondrial Inner Membrane
PA(18:1(9Z)/18:3(6Z,9Z,12Z)): Mitochondrial Outer Membrane => Mitochondrial Inner Membrane
PA(18:1(9Z)/18:3(9Z,12Z,15Z)): Mitochondrial Outer Membrane => Mitochondrial Inner Membrane
PA(18:1(9Z)/20:0): Mitochondrial Outer Membrane => Mitochondrial Inner Membrane
PA(18:1(9Z)/20:1(11Z)): Mitochondrial Outer Membrane => Mitochondrial Inner Membrane
PA(18:1(9Z)/20:1(13Z)): Mitochondrial Outer Membrane => Mitochondrial Inner Membrane
PA(18:1(9Z)/22:0): Mitochondrial Outer Membrane => Mitochondrial Inner Membrane
PA(18:1(9Z)/22:1(13Z)): Mitochondrial Outer Membrane => Mitochondrial Inner Membrane
PA(18:1(11Z)/18:1(11Z)): Mitochondrial Outer Membrane => Mitochondrial Inner Membrane
PA(18:1(11Z)/18:2(9Z,12Z)): Mitochondrial Outer Membrane => Mitochondrial Inner Membrane
PA(18:1(11Z)/18:3(6Z,9Z,12Z)): Mitochondrial Outer Membrane => Mitochondrial Inner Membrane
PA(18:1(11Z)/18:3(9Z,12Z,15Z)): Mitochondrial Outer Membrane => Mitochondrial Inner Membrane
PA(18:1(11Z)/20:0): Mitochondrial Outer Membrane => Mitochondrial Inner Membrane
PA(18:1(11Z)/20:1(11Z)): Mitochondrial Outer Membrane => Mitochondrial Inner Membrane
PA(18:1(11Z)/20:1(13Z)): Mitochondrial Outer Membrane => Mitochondrial Inner Membrane
PA(18:1(11Z)/22:0): Mitochondrial Outer Membrane => Mitochondrial Inner Membrane
PA(18:1(11Z)/22:1(13Z)): Mitochondrial Outer Membrane => Mitochondrial Inner Membrane
PA(18:2(9Z,12Z)/18:2(9Z,12Z)): Mitochondrial Outer Membrane => Mitochondrial Inner Membrane
PA(18:2(9Z,12Z)/18:3(6Z,9Z,12Z)): Mitochondrial Outer Membrane => Mitochondrial Inner Membrane
PA(18:2(9Z,12Z)/18:3(9Z,12Z,15Z)): Mitochondrial Outer Membrane => Mitochondrial Inner Membrane
PA(18:2(9Z,12Z)/20:0): Mitochondrial Outer Membrane => Mitochondrial Inner Membrane
PA(18:2(9Z,12Z)/20:1(11Z)): Mitochondrial Outer Membrane => Mitochondrial Inner Membrane
PA(18:2(9Z,12Z)/20:1(13Z)): Mitochondrial Outer Membrane => Mitochondrial Inner Membrane
PA(18:2(9Z,12Z)/22:0): Mitochondrial Outer Membrane => Mitochondrial Inner Membrane
PA(18:2(9Z,12Z)/22:1(13Z)): Mitochondrial Outer Membrane => Mitochondrial Inner Membrane
PA(18:3(6Z,9Z,12Z)/18:3(6Z,9Z,12Z)): Mitochondrial Outer Membrane => Mitochondrial Inner Membrane
PA(18:3(6Z,9Z,12Z)/18:3(9Z,12Z,15Z)): Mitochondrial Outer Membrane => Mitochondrial Inner Membrane
PA(18:3(6Z,9Z,12Z)/20:0): Mitochondrial Outer Membrane => Mitochondrial Inner Membrane
PA(18:3(6Z,9Z,12Z)/20:1(11Z)): Mitochondrial Outer Membrane => Mitochondrial Inner Membrane
PA(18:3(6Z,9Z,12Z)/20:1(13Z)): Mitochondrial Outer Membrane => Mitochondrial Inner Membrane
PA(18:3(6Z,9Z,12Z)/22:0): Mitochondrial Outer Membrane => Mitochondrial Inner Membrane
PA(18:3(6Z,9Z,12Z)/22:1(13Z)): Mitochondrial Outer Membrane => Mitochondrial Inner Membrane
PA(18:3(9Z,12Z,15Z)/18:3(9Z,12Z,15Z)): Mitochondrial Outer Membrane => Mitochondrial Inner Membrane
PA(18:3(9Z,12Z,15Z)/20:0): Mitochondrial Outer Membrane => Mitochondrial Inner Membrane
PA(18:3(9Z,12Z,15Z)/20:1(11Z)): Mitochondrial Outer Membrane => Mitochondrial Inner Membrane
PA(18:3(9Z,12Z,15Z)/20:1(13Z)): Mitochondrial Outer Membrane => Mitochondrial Inner Membrane
PA(18:3(9Z,12Z,15Z)/22:0): Mitochondrial Outer Membrane => Mitochondrial Inner Membrane
PA(18:3(9Z,12Z,15Z)/22:1(13Z)): Mitochondrial Outer Membrane => Mitochondrial Inner Membrane
PA(20:0/20:0): Mitochondrial Outer Membrane => Mitochondrial Inner Membrane
PA(20:0/20:1(11Z)): Mitochondrial Outer Membrane => Mitochondrial Inner Membrane
PA(20:0/20:1(13Z)): Mitochondrial Outer Membrane => Mitochondrial Inner Membrane
PA(20:0/22:0): Mitochondrial Outer Membrane => Mitochondrial Inner Membrane
PA(20:0/22:1(13Z)): Mitochondrial Outer Membrane => Mitochondrial Inner Membrane
PA(20:1(11Z)/20:1(11Z)): Mitochondrial Outer Membrane => Mitochondrial Inner Membrane
PA(20:1(11Z)/20:1(13Z)): Mitochondrial Outer Membrane => Mitochondrial Inner Membrane
PA(20:1(11Z)/22:0): Mitochondrial Outer Membrane => Mitochondrial Inner Membrane
PA(20:1(11Z)/22:1(13Z)): Mitochondrial Outer Membrane => Mitochondrial Inner Membrane
PA(20:1(13Z)/20:1(13Z)): Mitochondrial Outer Membrane => Mitochondrial Inner Membrane
PA(20:1(13Z)/22:0): Mitochondrial Outer Membrane => Mitochondrial Inner Membrane
PA(20:1(13Z)/22:1(13Z)): Mitochondrial Outer Membrane => Mitochondrial Inner Membrane
PA(22:0/22:0): Mitochondrial Outer Membrane => Mitochondrial Inner Membrane
PA(22:0/22:1(13Z)): Mitochondrial Outer Membrane => Mitochondrial Inner Membrane
PA(22:1(13Z)/22:1(13Z)): Mitochondrial Outer Membrane => Mitochondrial Inner Membrane
PA(14:0/14:0): Mitochondrial Outer Membrane => Mitochondrial Inner Membrane
	 3,4-dihydroxy 2-butanone 4-phosphate synthase: Blood Vessel => cell
Prephenate: Cytoplasm => Chloroplast
L-Serine: Chloroplast => Cytosol
Oxoglutaric acid: Mitochondrial Matrix => Cytoplasm
L-Glutamic acid: Mitochondrial Matrix <= Chloroplast
L-Glutamic acid: Chloroplast => Mitochondrial Matrix
Pelargonidin: Cytoplasm => Chloroplast
Cyanidin: Cytoplasm => Chloroplast
Quercetin: Cytoplasm => Chloroplast
Kaempferol: Cytoplasm => Chloroplast
α-Linolenic acid: Nucleus => Plant-Type Vacuole
α-Linolenic acid: Nucleus => Chloroplast
(Z)-3-Hexenal: Chloroplast => Cytosol
Glycolic acid: Chloroplast => Cytoplasm (Diffusion)
Gibberellin A12: Endoplasmic Reticulum => Cytosol
ent-kaurenoate: Chloroplast => Endoplasmic Reticulum Membrane